zbtb17 (ZFIN:ZDB-GENE-090313-240)
GO-CAM causal activity model. Organism: Danio rerio.

Annotated activities:
- zbtb17 acts causally upstream of or within regulation of T cell migration [mutant phenotype: PMID 28266617]